Relations of Homo sapiens LRRC19 in Comparative Toxicogenomics Database, through Pathway Commons

LRRC19 is affected by aflatoxin M1 [PMID 30928695]; cyclosporin A [PMID 27989131]; propanal [PMID 26079696]; silicon dioxide [PMID 25895662]; zoledronic acid [PMID 24714768].